Carbamoyl Phosphate Synthetase I Activators
Mus musculus, Comparative Toxicogenomics Database, MeSH D065097

Interactions in context:
- Carbamoyl Phosphate Synthetase I Activators inhibits the reaction [Carbon Disulfide results in decreased expression of MTOR protein] (PMID 30521784)

Effects on cell and tissue processes:
- Carbamoyl Phosphate Synthetase I Activators inhibits the reaction [Carbon Disulfide results in decreased activation of protein kinase B activity], in Uterus (PMID 30521784)
- Carbamoyl Phosphate Synthetase I Activators inhibits the reaction [Carbon Disulfide results in increased AMP-activated protein kinase activity], in Uterus (PMID 30521784)
